MNXR192191: trehalose 6-phosphate:phosphate b-D-glucosyltransferase

Reaction: alpha-D-glucose 6-phosphate (MNXM1105855) + beta-D-glucose 1-phosphate (MNXM1106066) = alpha,alpha-trehalose 6-phosphate (MNXM448) + phosphate (MNXM9)
Mass and charge balanced.
Compounds:
- alpha-D-glucose 6-phosphate (MNXM1105855; chebi:58225), C6H11O9P, charge -2, SMILES O=P([O-])([O-])OC[C@H]1O[C@H](O)[C@H](O)[C@@H](O)[C@@H]1O
- beta-D-glucose 1-phosphate (MNXM1106066; chebi:57684), C6H11O9P, charge -2, SMILES O=P([O-])([O-])O[C@@H]1O[C@H](CO)[C@@H](O)[C@H](O)[C@H]1O
- alpha,alpha-trehalose 6-phosphate (MNXM448; chebi:58429), C12H21O14P, charge -2, SMILES O=P([O-])([O-])OC[C@H]1O[C@H](O[C@H]2O[C@H](CO)[C@@H](O)[C@H](O)[C@H]2O)[C@H](O)[C@@H](O)[C@@H]1O
- phosphate (MNXM9; chebi:43474), HO4P, charge -2, SMILES [H]OP(=O)([O-])[O-]
EC numbers: 2.4.1.216 (trehalose 6-phosphate phosphorylase)

The same reaction in each source database:
- ModelSEED rxn15550 (trehalose 6-phosphate:phosphate b-D-glucosyltransferase; R05767; trehalose 6-phosphate:phosphate beta-D-glucosyltransferase): Phosphate + Trehalose 6-phosphate = beta-D-Glucose 1-phosphate + alpha-D-Glucose 6-phosphate
